EC 3.4.22.2: papain

Other names: Papaya peptidase I
Class: Hydrolases (EC 3.-.-.-) > Acting on peptide bonds (peptidases) (EC 3.4.-.-) > Cysteine endopeptidases (EC 3.4.22.-)
Reaction catalysed:
- Hydrolysis of proteins with broad specificity for peptide bonds, but preference for an amino acid bearing a large hydrophobic side chain at the P2 position. Does not accept Val in P1'
Comments:
- From latex of the papaya (Carica papaya).
- Inhibited by compound E-64 and proteins of the cystatin family.
- Belongs to peptidase family C1.
- Formerly EC 3.4.4.10.

Swiss-Prot proteins (1 in 1 organisms):
- Carica papaya (Papaya): P00784
